Automatic matches of the figure's words to Homo sapiens gene names (unchecked): SIRT1, IRS1, CS

Caption: Putative molecular pathway of catalpol in the skeletal muscle of type-2 diabetic mice in amelioration of glucose homeostasis and insulin sensitivity.
Paper: Catalpol Ameliorates Insulin Sensitivity and Mitochondrial Respiration in Skeletal Muscle of Type-2 Diabetic Mice Through Insulin Signaling Pathway and AMPK/SIRT1/PGC-1α/PPAR-γ Activation. Kah Heng Yap, et al. Biomolecules. 2020 Oct;10(10):1360. PMC7598587, F7
Pathway figure: Putative molecular pathway of catalpol in the skeletal muscle of type-2 diabetic mice in amelioration of glucose homeostasis and insulin sensitivity
